MNXR199887: formate dehydrogenase (cytochrome c-553)

Reaction: CO2 + 2 a reduced type I cytochrome c3 + H(+) = 2 an oxidized type I cytochrome c3 + formate
Mass and charge balanced.
Compounds:
- CO2 (MNXM13; chebi:16526), CO2, charge 0, SMILES O=C=O
- a reduced type I cytochrome c3 (MNXM1563151; metacycM:Type-I-Cytochromes-c3-Reduced), C34H32FeN4O4S2*2, charge -2, SMILES [*]SC(C)C1=C(C)C2=CC3=C(C(C)S[*])C(C)=C4C=C5C(C)=C(CCC(=O)[O-])C6=[N+]5[Fe-2]5(N7C(=CC1=[N+]25)C(C)=C(CCC(=O)[O-])C7=C6)N43
- H(+) (MNXM1; mnx:PROTON), H, charge 1, SMILES [H+]
- an oxidized type I cytochrome c3 (MNXM1563150; metacycM:Type-I-Cytochromes-c3-Oxidized), C34H32FeN4O4S2*2, charge -1, SMILES [*]SC(C)C1=C(C)C2=CC3=C(C(C)S[*])C(C)=C4C=C5C(C)=C(CCC(=O)[O-])C6=[N+]5[Fe-]5(N7C(=CC1=[N+]25)C(C)=C(CCC(=O)[O-])C7=C6)N43
- formate (MNXM39; chebi:15740), CHO2, charge -1, SMILES [H]C(=O)[O-]
EC numbers: 1.17.2.3 (formate dehydrogenase (cytochrome c-553))

The same reaction in each source database:
- MetaCyc RXN-23215: 2 an oxidized type I cytochrome c3 + formate <=> 2 a reduced type I cytochrome c3 + CO2 + H+
